Mitochondrial copper chaperone Cox11p has additional role in cellular redox homeostasis
Organism: Saccharomyces cerevisiae S288C
Type: Gene Ontology causal activity model

Activities:
1. copper ion binding, enabled by COX11 [direct assay: PMID 12063264]
   occurs in: mitochondrion [PMID 16823961, PMID 24769239]
   part of: cell redox homeostasis [PMID 34919594]

Gene products: COX11